Roles of Notch and Wnt signaling in zebrafish heart regeneration
The interaction of Notch and Wnt signaling pathways in vertebrate regeneration. Junying Gao, et al. Cell Regen. 2021 Dec;10:11. PMC8012441, F4

The roles of Notch and Wnt signaling in zebrafish heart regeneration. During zebrafish heart regeneration, Notch signaling functions for CM proliferation and heart regeneration through a paracrine mechanism. After the amputation injury of zebrafish heart, Notch signaling is activated specifically in the endocardium and epicardium, but not in myocardial cells. Endocardial Notch signaling restrains myocardial Wnt pathway activation through inducing the expression of wif1 and notum1b, which encode two secreted Wnt antagonists, therefore promotes cardiomyocyte proliferation in the myocardium. The activated Notch signaling in epicardium may function in a similar manner to facilitate heart regeneration, which requires further exploration in the future

Candidate Homo sapiens genes, from OCR of the figure and alias matching: NOTCH2, NOTCH4, NOTCH1, NOTCH3, WIF1, WNT1, WNT5A, WNT6, WNT7A, WNT8A, WNT8B, WNT10B, WNT2B, WNT16, WNT2, WNT3, WNT7B, WNT11, WNT9A, WNT9B, WNT4, WNT10A, WNT5B, WNT3A
